Data on one enzyme class from the literature (BRENDA) (part 6 of 14)
Application in Homo sapiens: medicine (in lungs from patients with idiopathic pulmonary arterial hypertension, expression levels of NOX4, which is localized in the vessel media, are 2.5-fold upregulated) [Mittal 2007]; medicine (overweight and obese adults demonstrate increased vascular endothelial expression of NAD(P)H oxidase subunit p47phox and evidence of endothelial oxidative stress, with selective compensatory upregulation of antioxidant enzymes and Ser1177-phosphorylated endothelial nitric oxide synthase. Endothelin-1 and nuclear factor kappaB protein expression also appear to be elevated in obese compared with lean adults) [Silver 2007]; medicine (NADPH oxidase is involved in killing of Candida albicans by dendritic cells, which is increased by interferon-alpha or interferon-gamma. However, Candida escapes the oxidative damage by inhibiting NADPH oxidase and by entering dendritic cells through receptors not involved in NADPH oxidase activation) [Donini 2007]; medicine (isoobtusilactone A elicits a concentration-dependent growth impediment with IC50 value of 37.5 microM. Treated cells also display transient increase of reactive oxygen species during the earlier stage of the experiment, followed by the disruption of mitochondrial transmembrane potential. The presence of a reactive oxygen species scavenger N-acetyl-L-cysteine and the inhibitor of NADPH oxidase diphenyleneiodonium chloride block reactive oxygen species production and the subsequent apoptotic cell death) [Chen 2007c]; medicine (long-term survival mechanisms in niacin deficient HaCaT keratinocyte cells involve accumulation of reactive oxygen species and increased DNA damage with concomitant increase in expression and activity of NAD(P)H oxidase) [Benavente 2008]; medicine (single nucleotide polymorphisms 242C/T and 640A/G in the gene encoding p22phox subunit of NAD(P)H oxidase are marginally significantly associated with asthma, but single nucleotide polymorphisms 640A/G shows a significant association with sensitization to two allergens tested. Haplotype 930G/242T/640A is associated with an increased risk of asthma) [Izakovicova Holla 2008]; medicine (expression of isoform Nox4 mRNA in glioblastomas of WHO grade IV is significantly higher than other astrocytomas of WHO grades II and III. Knock-down of isoform Nox4 expression by RNAi results in cell-growth inhibition and enhances induction of apoptosis by chemotherapeutic agents in cultured glioma cell lines) [Shono 2008]; medicine (pharmacological inhibition or deficiency of human NADPH oxidase abolishes dermal-epidermal separation caused by autoantibodies and granulocytes ex vivo. Granulocyte-derived NADPH oxidase is a key molecular effector engaged by pathogenic autoantibodies and provides relevant targets for prevention of tissue damage in granulocyte-mediated autoimmune diseases) [Chiriac 2007]
Application in Homo sapiens: medicine (analysis of pre-interventional intravascular ultrasound images and histological specimens obtained by directional coronary artherectomy of patients with atherosclerosis. Reactive oxygen positive area ratio in directional coronary artherectomy probes correlates positiviely with vessel cross-sectional area, and relative plaque area. The area immunopositive for subunit p22phox also correlates positively with vessel cross-sectional area, and relative plaque area) [Terashima 2007]; medicine (pre-treatment of NB-4 cells with inhibitor diphenyleneiodinium blocks arsenic trioxide-induced apoptosis) [Wang 2008]; medicine (neuroblastoma cell, cells differentiated by retinoic acid die after exposure to glycated albumin, a model of advanced glycation end product-modified protein. Undifferentiated cells are resistant to glycated albumin. Differentiated cells pre-treated with NAD(P)K oxidase inhibitor diphenyleneiodinium or with rottlerin, an inhibitor of protein kinase C delta, are able to prevent neuronal death induced by glycated albumin) [Nitti 2007]; medicine (study on the aggregation of platelets from high-risk cardiac patients with aspirin resistance in presence of adenosine diphosphate, collagen, and epinephrine. Inhibition of NAD(P)H oxidase effectively suppresses collagen and epinephrine-induced aggregation) [Stef 2007]; medicine (inactivating mutations of Duox2 are linked to congenital hypothyroidism, and epigenetic silencing of Duox is frequently observed in lung cancer) [Luxen 2009]; medicine (chronic granulomatous disease is a rare inherited immunodeficiency syndrome caused by mutations in four genes encoding essential nicotinamide adenine dinucleotide phosphate (NADPH) oxidase complex components. Clinical, functional, and molecular investigation of chronic granulomatous disease in nine Jordanian families) [Bakri 2009]; medicine (Burkholderia cenocepacia resides in macrophage vacuoles displaying an altered recruitment of the NADPH oxidase complex at the phagosomal membrane. This phenomenon may contribute to preventing the efficient clearance of this opportunistic pathogen from the infected airways of susceptible patients) [Keith 2009]; medicine (as NAD(P)H oxidase activation may have dual actions in diabetes, selective targeting of the deleterious effects of sustained NAD(P)H oxidase activation, such as eNOS uncoupling, mitochondrial dysfunction, and impaired antioxidant gene expression, may prove beneficial in the treatment of diabetes) [Gao 2009]
Application in Homo sapiens: medicine (NADPH oxidase type 4 is a major source of oxidative stress and an effective therapeutic target in acute stroke) [Kleinschnitz 2010]
Organism in Homo sapiens: isoform Nox2, reconmbinant enzyme [Li 2005]; children with acute asthma [Owayed 2008]

Enzyme: EC 1.6.3.1: NAD(P)H oxidase (H2O2-forming).
Names used in Homo sapiens: NADPH oxidase 5 [Banfi 2004a, Wei 2010, Antony 2013]; NOX5 [Banfi 2004a, Lassegue 2012, Wei 2010, Antony 2013]; NAD(P)H oxidase 4 [Park 2004, Loughlin 2010]; phagocyte NADPH oxidase [Ambruso 2004]; phox [Ambruso 2004]; gp91phox/Nox2 [Maehara 2009]; NADPH oxidase [Cui 2009, El-Benna 2010, Gao 2009, McCaffrey 2010, Lassegue 2012, Azouzi 2017, Matsumoto 2014, Ameziane-El-Hassani 2015]; Duox-DuoxA NADPH oxidase [Luxen 2009]; Duox1 [Luxen 2009, Ameziane-El-Hassani 2015]; Duox2 [Luxen 2009]; NADPH oxidase 1 [Kamizato 2009]; NOX1 [Kamizato 2009, Lassegue 2012]; NOX [Arora 2010, El-Benna 2010]; NADPH oxidase (the phagocyte NADPH oxidase is a multicomponent enzyme complex comprising six proteins, namely p22phox (phox: phagocyte oxidase), gp91phox, p47phox, p67phox, p40phox and the small G-protein Rac1 or Rac2) [El-Benna 2010]; NOX1 (isozyme) [El-Benna 2010]; Nox2 (isozyme) [El-Benna 2010]; Nox4 (isozyme) [El-Benna 2010]; Duox1 (isoform) [Gao 2009]; Duox2 (isoform) [Gao 2009]; NOX1 (isoform) [Gao 2009]; Nox2 (isoform) [Gao 2009]; NOX3 (isoform) [Gao 2009]; Nox4 (isoform) [Gao 2009, Laleu 2010]; NOX5 (isoform) [Gao 2009]; gp91phox (subunit) [Wang 2010]; NOX1 (subunit) [Wang 2010]; Nox2 (subunit) [Wang 2010]; NOX3 (subunit) [Wang 2010]; Nox4 (subunit) [Wang 2010]; p47phox (subunit) [Wang 2010]; p67phox (subunit) [Wang 2010]; Nox2 (NAD(P)H oxidase isoform) [Maraldi 2009]; NADPH oxidase 4 [Borbely 2010]; Nox4 [Borbely 2010, Kleinschnitz 2010, Loughlin 2010, Lassegue 2012, Azouzi 2017]; NADPH oxidase 4 (isoform) [Laleu 2010]; renal oxidase (originally termed) [Laleu 2010]; renox (originally termed) [Laleu 2010]; NADPH oxidase type 4 [Kleinschnitz 2010]; gp91phox [Lassegue 2012]; Nox2 [Lassegue 2012, Cachat 2015]; NADPH oxidase 2 [Cachat 2015]; NOX1 (catalytic subunit) [Matsumoto 2014]

References:
[Banfi 2004a] Banfi, B.; Tirone, F.; Durussel, I.; Knisz, J.; Moskwa, P.; Molnar, G.Z.; Krause, K.H.; Cox, J.A. Mechanism of Ca2+ activation of the NADPH oxidase 5 (NOX5) (2004), J. Biol. Chem., 279, 18583-18591.
[Park 2004] Park, H.S.; Jung, H.Y.; Park, E.Y.; Kim, J.; Lee, W.J.; Bae, Y.S. Direct interaction of TLR4 with NAD(P)H oxidase 4 isozyme is essential for lipopolysaccharide-induced production of reactive oxygen species and activation of NF-kB (2004), J. Immunol., 173, 3589-3593.
[Ambruso 2004] Ambruso, D.R.; Cusack, N.; Thurman, G. NADPH oxidase activity of neutrophil specific granules: requirements for cytosolic components and evidence of assembly during cell activation (2004), Mol. Genet. Metab., 81, 313-321.
[Li 2005] Li, X.J.; Grunwald, D.; Mathieu, J.; Morel, F.; Stasia, M.J. Crucial role of two potential cytosolic regions of Nox2, 191TSSTKTIRRS200 and 484DESQANHFAVHHDEEKD500, on NADPH oxidase activation (2005), J. Biol. Chem., 280, 14962-14973.
[Owayed 2008] Owayed, A.; Dhaunsi, G.S.; Al-Mukhaizeem, F. Nitric oxide-mediated activation of NADPH oxidase by salbutamol during acute asthma in children (2008), Cell Biochem. Funct., 26, 603-608.
[Mittal 2007] Mittal, M.; Roth, M.; Koenig, P.; Hofmann, S.; Dony, E.; Goyal, P.; Selbitz, A.C.; Schermuly, R.T.; Ghofrani, H.A.; Kwapiszewska, G.; Kummer, W.; Klepetko, W.; Hoda, M.A.; Fink, L.; Haenze, J.; Seeger, W.; Grimminger, F.; Schmidt, H.H.; Weissmann, N. Hypoxia-dependent regulation of nonphagocytic NADPH oxidase subunit NOX4 in the pulmonary vasculature (2007), Circ. Res., 101, 258-267.
[Silver 2007] Silver, A.E.; Beske, S.D.; Christou, D.D.; Donato, A.J.; Moreau, K.L.; Eskurza, I.; Gates, P.E.; Seals, D.R. Overweight and obese humans demonstrate increased vascular endothelial NAD(P)H oxidase-p47(phox) expression and evidence of endothelial oxidative stress (2007), Circulation, 115, 627-637.
[Donini 2007] Donini, M.; Zenaro, E.; Tamassia, N.; Dusi, S. NADPH oxidase of human dendritic cells: role in Candida albicans killing and regulation by interferons, dectin-1 and CD206 (2007), Eur. J. Immunol., 37, 1194-1203.
[Chen 2007c] Chen, C.Y.; Liu, T.Z.; Chen, C.H.; Wu, C.C.; Cheng, J.T.; Yiin, S.J.; Shih, M.K.; Wu, M.J.; Chern, C.L. Isoobtusilactone A-induced apoptosis in human hepatoma Hep G2 cells is mediated via increased NADPH oxidase-derived reactive oxygen species (ROS) production and the mitochondria-associated apoptotic mechanisms (2007), Food Chem. Toxicol., 45, 1268-1276.
[Benavente 2008] Benavente, C.A.; Jacobson, E.L. Niacin restriction upregulates NADPH oxidase and reactive oxygen species (ROS) in human keratinocytes (2008), Free Radic. Biol. Med., 44, 527-537.
[Izakovicova Holla 2008] Izakovicova Holla, L.; Kankova, K.; Znojil, V. Haplotype analysis of the NADPH oxidase p22 gene in patients with bronchial asthma (2008), Int. Arch. Allergy Immunol., 148, 73-80.
[Shono 2008] Shono, T.; Yokoyama, N.; Uesaka, T.; Kuroda, J.; Takeya, R.; Yamasaki, T.; Amano, T.; Mizoguchi, M.; Suzuki, S.O.; Niiro, H.; Miyamoto, K.; Akashi, K.; Iwaki, T.; Sumimoto, H.; Sasaki, T. Enhanced expression of NADPH oxidase Nox4 in human gliomas and its roles in cell proliferation and survival (2008), Int. J. Cancer, 123, 787-792.
[Chiriac 2007] Chiriac, M.T.; Roesler, J.; Sindrilaru, A.; Scharffetter-Kochanek, K.; Zillikens, D.; Sitaru, C. NADPH oxidase is required for neutrophil-dependent autoantibody-induced tissue damage (2007), J. Pathol., 212, 56-65.
[Terashima 2007] Terashima, M.; Inoue, N.; Ohashi, Y.; Yokoyama, M. Relationship between coronary plaque formation and NAD(P)H oxidase-derived reactive oxygen species - comparison of intravascular ultrasound finding of atherosclerotic lesions with histochemical characteristics- (2007), Kobe J. Med. Sci., 53, 107-117.
[Wang 2008] Wang, J.; Li, L.; Cang, H.; Shi, G.; Yi, J. NADPH oxidase-derived reactive oxygen species are responsible for the high susceptibility to arsenic cytotoxicity in acute promyelocytic leukemia cells (2008), Leuk. Res., 32, 429-436.
[Nitti 2007] Nitti, M.; Furfaro, A.L.; Traverso, N.; Odetti, P.; Storace, D.; Cottalasso, D.; Pronzato, M.A.; Marinari, U.M.; Domenicotti, C. PKC delta and NADPH oxidase in AGE-induced neuronal death (2007), Neurosci. Lett., 416, 261-265.
[Stef 2007] Stef, G.; Csiszar, A.; Ziangmin, Z.; Ferdinandy, P.; Ungvari, Z.; Veress, G. Inhibition of NAD(P)H oxidase attenuates aggregation of platelets from high-risk cardiac patients with aspirin resistance (2007), Pharmacol. Rep., 59, 428-436.
[Maehara 2009] Maehara, Y.; Miyano, K.; Sumimoto, H. Role for the first SH3 domain of p67phox in activation of superoxide-producing NADPH oxidases (2009), Biochem. Biophys. Res. Commun., 379, 589-593.
[Cui 2009] Cui, X.; Chang, B.; Myatt, L. Expression and distribution of NADPH oxidase isoforms in human myometrium - role in angiotensin II-induced hypertrophy (2009), Biol. Reprod., 82, 305-312.
[Luxen 2009] Luxen, S.; Noack, D.; Frausto, M.; Davanture, S.; Torbett, B.E.; Knaus, U.G. Heterodimerization controls localization of Duox-DuoxA NADPH oxidases in airway cells (2009), J. Cell Sci., 122, 1238-1247.
[Bakri 2009] Bakri, F.G.; Martel, C.; Khuri-Bulos, N.; Mahafzah, A.; El-Khateeb, M.S.; Al-Wahadneh, A.M.; Hayajneh, W.A.; Hamamy, H.A.; Maquet, E.; Molin, M.; Stasia, M.J. First report of clinical, functional, and molecular investigation of chronic granulomatous disease in nine Jordanian families (2009), J. Clin. Immunol., 29, 215-230.
[Kamizato 2009] Kamizato, M.; Nishida, K.; Masuda, K.; Takeo, K.; Yamamoto, Y.; Kawai, T.; Teshima-Kondo, S.; Tanahashi, T.; Rokutan, K. Interleukin 10 inhibits interferon gamma- and tumor necrosis factor alpha-stimulated activation of NADPH oxidase 1 in human colonic epithelial cells and the mouse colon (2009), J. Gastroenterol., 44, 1172-1184.
[Keith 2009] Keith, K.E.; Hynes, D.W.; Sholdice, J.E.; Valvano, M.A. Delayed association of the NADPH oxidase complex with macrophage vacuoles containing the opportunistic pathogen Burkholderia cenocepacia (2009), Microbiology, 155, 1004-1015.
[Arora 2010] Arora, S.; Vaishya, R.; Dabla, P.K.; Singh, B. NAD(P)H oxidases in coronary artery disease (2010), Adv. Clin. Chem., 50, 65-86.
[El-Benna 2010] El-Benna, J.; Dang, P.M.; Perianin, A. Peptide-based inhibitors of the phagocyte NADPH oxidase (2010), Biochem. Pharmacol., 80, 778-785.
[Gao 2009] Gao, L.; Mann, G.E. Vascular NAD(P)H oxidase activation in diabetes: a double-edged sword in redox signalling (2009), Cardiovasc. Res., 82, 9-20.
[Wang 2010] Wang, S.; Zhang, M.; Liang, B.; Xu, J.; Xie, Z.; Liu, C.; Viollet, B.; Yan, D.; Zou, M.H. AMPKalpha2 deletion causes aberrant expression and activation of NAD(P)H oxidase and consequent endothelial dysfunction in vivo: role of 26S proteasomes (2010), Circ. Res., 106, 1117-1128.
[Maraldi 2009] Maraldi, T.; Prata, C.; Vieceli Dalla Sega, F.; Caliceti, C.; Zambonin, L.; Fiorentini, D.; Hakim, G. NAD(P)H oxidase isoform Nox2 plays a prosurvival role in human leukaemia cells (2009), Free Radic. Res., 43, 1111-1121.
[McCaffrey 2010] McCaffrey, R.L.; Schwartz, J.T.; Lindemann, S.R.; Moreland, J.G.; Buchan, B.W.; Jones, B.D.; Allen, L.A. Multiple mechanisms of NADPH oxidase inhibition by type A and type B Francisella tularensis (2010), J. Leukoc. Biol., 88, 791-805.
[Borbely 2010] Borbely, G.; Szabadkai, I.; Horvath, Z.; Marko, P.; Varga, Z.; Breza, N.; Baska, F.; Vantus, T.; Huszar, M.; Geiszt, M.; Hunyady, L.; Buday, L.; Orfi, L.; Keri, G. Small-molecule inhibitors of NADPH oxidase 4 (2010), J. Med. Chem., 53, 6758-6762.
[Laleu 2010] Laleu, B.; Gaggini, F.; Orchard, M.; Fioraso-Cartier, L.; Cagnon, L.; Houngninou-Molango, S.; Gradia, A.; Duboux, G.; Merlot, C.; Heitz, F.; Szyndralewiez, C.; Page, P. First in class, potent, and orally bioavailable NADPH oxidase isoform 4 (Nox4) inhibitors for the treatment of idiopathic pulmonary fibrosis (2010), J. Med. Chem., 53, 7715-7730.
[Kleinschnitz 2010] Kleinschnitz, C.; Grund, H.; Wingler, K.; Armitage, M.E.; Jones, E.; Mittal, M.; Barit, D.; Schwarz, T.; Geis, C.; Kraft, P.; et al Post-stroke inhibition of induced NADPH oxidase type 4 prevents oxidative stress and neurodegeneration (2010), PLoS Biol., 8, e1000479.
[Loughlin 2010] Loughlin, D.T.; Artlett, C.M. Precursor of advanced glycation end products mediates ER-stress-induced caspase-3 activation of human dermal fibroblasts through NAD(P)H oxidase 4 (2010), PLoS ONE, 5, e11093.
[Lassegue 2012] Lassegue, B.; San Martin, A.; Griendling, K.K. Biochemistry, physiology, and pathophysiology of NADPH oxidases in the cardiovascular system (2012), Circ. Res., 110, 1364-1390.
[Wei 2010] Wei, C.C.; Motl, N.; Levek, K.; Chen, L.Q.; Yang, Y.P.; Johnson, T.; Hamilton, L.; Stuehr, D.J. Conformational States and kinetics of the calcium binding domain of NADPH oxidase 5 (2010), Open Biochem. J., 4, 59-67.
[Azouzi 2017] Azouzi, N.; Cailloux, J.; Cazarin, J.M.; Knauf, J.A.; Cracchiolo, J.; Al Ghuzlan, A.; Hartl, D.; Polak, M.; Carre, A.; El Mzibri, M.; Filali-Maltouf, A.; Al Bouzidi, A.; Schlumberger, M.; Fagin, J.A.; Ameziane-El-Hassani, R.; Dupuy, C. NADPH oxidase NOX4 is a critical mediator of BRAF(V600E)-induced downregulation of the sodium/iodide symporter in papillary thyroid carcinomas (2017), Antioxid. Redox Signal., 26, 864-877 .
[Cachat 2015] Cachat, J.; Deffert, C.; Hugues, S.; Krause, K.H. Phagocyte NADPH oxidase and specific immunity (2015), Clin. Sci., 128, 635-648 .
[Antony 2013] Antony, S.; Wu, Y.; Hewitt, S.M.; Anver, M.R.; Butcher, D.; Jiang, G.; Meitzler, J.L.; Liu, H.; Juhasz, A.; Lu, J.; Roy, K.K.; Doroshow, J.H. Characterization of NADPH oxidase 5 expression in human tumors and tumor cell lines with a novel mouse monoclonal antibody (2013), Free Radic. Biol. Med., 65, 497-508 .
[Matsumoto 2014] Matsumoto, M.; Katsuyama, M.; Iwata, K.; Ibi, M.; Zhang, J.; Zhu, K.; Nauseef, W.M.; Yabe-Nishimura, C. Characterization of N-glycosylation sites on the extracellular domain of NOX1/NADPH oxidase (2014), Free Radic. Biol. Med., 68, 196-204 .
[Ameziane-El-Hassani 2015] Ameziane-El-Hassani, R.; Talbot, M.; de Souza Dos Santos, M.C.; Al Ghuzlan, A.; Hartl, D.; Bidart, J.M.; De Deken, X.; Miot, F.; Diallo, I.; de Vathaire, F.; Schlumberger, M.; Dupuy, C. NADPH oxidase DUOX1 promotes long-term persistence of oxidative stress after an exposure to irradiation (2015), Proc. Natl. Acad. Sci. USA, 112, 5051-5056 .